# S-methyl-5-thioribulose 1-phosphate isomerase
EC 5.3.3.23
Class: Isomerases > Intramolecular oxidoreductases > Transposing C=C bonds
Systematic name: S-methyl-5-thio-D-ribulose 1-phosphate 1,3-isomerase
Also called: rlp (gene name); 5-methylthioribulose-1-phosphate isomerase (incorrect)

Reaction
- (1) S-methyl-5-thio-D-ribulose 1-phosphate = S-methyl-1-thio-D-xylulose 5-phosphate
- (2) S-methyl-5-thio-D-ribulose 1-phosphate = S-methyl-1-thio-D-ribulose 5-phosphate

Reactions in KEGG
- S-Methyl-5-thio-D-ribulose 1-phosphate <=> S-Methyl-1-thio-D-xylulose 5-phosphate (R12718)
- S-Methyl-5-thio-D-ribulose 1-phosphate <=> S-Methyl-1-thio-D-ribulose 5-phosphate (R12719)

Substrates
- S-methyl-5-thio-D-ribulose 1-phosphate

Products
- S-methyl-1-thio-D-xylulose 5-phosphate; S-methyl-1-thio-D-ribulose 5-phosphate

Pathways
- Cysteine and methionine metabolism (map00270)
- Metabolic pathways (map01100)

Comment
- The enzyme, characterized from the bacterium Rhodospirillum rubrum, participates in methionine salvage from S-methyl-5'-thioadenosine. It is a RuBisCO-like protein (RLP) that is not capable of carbon fixation, and catalyses an isomerization reaction that converts S-methyl-5-thio-D-ribulose 1-phosphate to a 3:1 mixture of S-methyl-1-thioxylulose 5-phosphate and S-methyl-1-thioribulose 5-phosphate. The reaction is an overall 1,3-proton transfer, which likely consists of two 1,2-proton transfer events.

Orthologs
- S-methyl-5-thioribulose 1-phosphate isomerase (rlp, K25035)

History
- EC 5.3.3.23 created 2021

References
- Imker HJ et al. Mechanistic diversity in the RuBisCO superfamily: a novel isomerization reaction catalyzed by the RuBisCO-like protein from Rhodospirillum rubrum. Biochemistry 47:11171-3 (2008) PMID:18826254
- Erb TJ et al. A RubisCO-like protein links SAM metabolism with isoprenoid biosynthesis. Nat Chem Biol 8:926-32 (2012) PMID:23042035
